NDUFA4: innate immunity interactions
Curated in InnateDB. Organism: Homo sapiens.

- ADRB2 interacts with NDUFA4 (physical association). coimmunoprecipitation, epithelial cell, embryonic kidney cell line, PMID 23798571; affinity chromatography technology, PMID 23798571
- BMI1 interacts with NDUFA4 (physical association). coimmunoprecipitation, epithelial cell, prostate gland, PMID 24457600; affinity chromatography technology, PMID 24457600
- RNF2 interacts with NDUFA4 (physical association). coimmunoprecipitation, epithelial cell, prostate gland, PMID 24457600; affinity chromatography technology, PMID 24457600